Major Nai influx and efflux pathways and metabolic pathways involved in ATP supply
Is there a causal link between intracellular Na elevation and metabolic remodelling in cardiac hypertrophy?. Dunja Aksentijevic, et al. Biochem Soc Trans. 2018 Aug 20;46(4):817-827. PMC6103460, Figure 1

The delivery of metabolic substrates, their selection and uptake are followed by OXPHOS. It involves electron shuttling from cytosolic to mitochondrial reducing equivalents, transfer of energy by electrons from reducing equivalents to ETC complexes and generation of electrochemical proton (H+) gradient within the mitochondrial intermembrane space (respiratory complexes I, II, II, III, IV). The release of H+ gradient is coupled to the synthesis of ATP from ADP + Pi by F0,F1-ATPase (complex V), contributing >95% of ATP synthesis under aerobic conditions. The final stage of myocardial ATP supply (phosphotransfer) involves delivery of ATP from mitochondria to sites of use. This involves ADP–ATP exchange across the inner mitochondrial membrane by the adenine nucleotide transporter (ANT) and propagation of local ATP/ADP disequilibria primarily by the creatine kinase (CK). Abbreviations: TAG, triacylglycerol; PCr, phosphocreatine; ANT, adenine nucleotide transporter; GLUT, glucose transporter; CD36, fatty acid transporter; PPP, pentose phosphate pathway; LDH, lactate dehydrogenase; PDH, pyruvate dehydrogenase; CPT, carnitine palmitoyltransferase; CACT, carnitine–acylcarnitine translocase; MCU, mitochondrial calcium uniporter; α-KDH, α-ketoglutarate dehydrogenase; IDH, isocitrate dehydrogenase; mitoCK, mitochondrial creatine kinase; IMM, inner mitochondrial membrane; OMM, outer mitochondrial membrane; Q, quinone pool; c, cytochrome c; MPC, mitochondrial pyruvate carrier; e−, electrons; CGP, mitochondrial Na–Ca exchanger inhibitor CGP-37157. *Mitochondrial calcium-sensitive dehydrogenases (pyruvate dehydrogenase, isocitrate dehydrogenase and α-ketoglutarate dehydrogenase).

Text mining of the figure suggests these Homo sapiens genes: CD36, NACA, MCU, CPT2
